Regulator: PAT intramembrane chaperone complex
Type: complex
Organism: Homo sapiens
Identifier: SIGNOR-C647
Members: WDR83OS, CCDC47

Targets:
1. PAT intramembrane chaperone complex (complex) up-regulates Protein_insertion_into_membrane (phenotype) (indirect). PMID 32814900
2. PAT intramembrane chaperone complex (complex) up-regulates Protein_maturation (phenotype) (indirect). PMID 32814900